TSLP: innate immunity interactions
Curated in InnateDB. Organism: Homo sapiens.

APP interacts with TSLP (physical association). protein array, PMID 21832049
Complex of 3 interactors (physical association). fluorescence technology, pro-B cell, peripheral blood, PMID 11418668
Complex of 3 interactors (physical association; TSLP dna). electrophoretic mobility shift assay, epithelial cell of lung, lund adenocarcinoma cell line, PMID 17213320; chromatin immunoprecipitation assay, epithelial cell, bronchial epithelial cell line, PMID 18832669; electrophoretic mobility supershift assay, epithelial cell, colorectal adenocarcinoma cell line, PMID 23310954
Complex of 3 interactors (physical association; TSLP dna). electrophoretic mobility shift assay, epithelial cell of lung, lund adenocarcinoma cell line, PMID 17213320; electrophoretic mobility supershift assay, epithelial cell, colorectal adenocarcinoma cell line, PMID 23310954
IKBKG interacts with TSLP (physical association). protein array, PMID 20098747
TSLP interacts with CEBPD (physical association; TSLP dna). chromatin immunoprecipitation assay, keratinocyte, breast, PMID 21072181
TSLP interacts with PRDM1 (physical association; TSLP dna). chromatin immunoprecipitation assay, B cell, plasmacytoma cell line, PMID 20421211